ADPribose (cpd00251) in ModelSEED biochemistry

formula C15H21N5O14P2, charge -2, mass 557.0; SMILES Nc1ncnc2c1ncn2[C@@H]1O[C@H](COP(=O)([O-])OP(=O)([O-])OC[C@H]2OC(O)[C@H](O)[C@@H]2O)[C@@H](O)[C@H]1O; InChIKey SRNWOUGRCWSEMX-TYASJMOZSA-L

Synonyms: ADP-D-ribose; ADP-ribose; Adenosine diphosphate ribose; D-ribofuranos-5-yl-ADP dianion; adenosine 5'-(5-deoxy-D-ribofuranos-5-yl diphosphate); adenosine 5'-[3-(D-ribofuranos-5-O-yl) diphosphate]; adenosine 5'-diphosphoribose; adenosine diphosphate D-ribose

KEGG C00301; MetaCyc ADENOSINE_DIPHOSPHATE_RIBOSE; ChEBI 57967; BiGG adprib

Formed in:
- H2O + NAD => H+ + Nicotinamide + ADPribose (rxn00075, EC 3.2.2.5, 3.2.2.6)
- ADP + H+ + ribose-5-phosphate <=> Phosphate + ADPribose (rxn00773, EC 2.7.7.35)
- H2O + N(omega)-(ADP-D-ribosyl)-L-arginine <=> L-Arginine + ADPribose (rxn01376, EC 3.2.2.19)
- H2O + Protein-Nomega-(ADP-D-ribosyl)-L-arginine <=> ADPribose + L-Arginyl-protein (rxn07443, EC 3.2.2.19)
- H2O [inside] + NAD [outside] => H+ [inside] + Nicotinamide [outside] + ADPribose [outside] (rxn13106)
- H2O + ADP-D-ribosyl-[dinitrogen reductase] <=> ADPribose + [Dinitrogen reductase] (rxn14034, EC 3.2.2.24)
- ADP + H+ + alpha-D-Ribose 5-phosphate <=> Phosphate + ADPribose (rxn15111, EC 2.7.7.35)
- H2O + Poly-ADP-Riboses <=> ADPribose + Oligo-ADP-Rib (rxn17924, EC 3.2.1.143)
- ADP-D-ribosyl-nitrogen-reductases <=> ADPribose + Nitrogen-reductases (rxn18020, EC 3.2.2.24)
- H2O + CPD-557 <=> ADPribose + Protein-L-Arginines (rxn19076, EC 3.2.2.19)
- H2O + NAD-P-OR-NOP <=> Nicotinamide + ADPribose (rxn20264, EC 3.2.2.6)
- H2O + ADP ribose 1''-phosphate <=> Phosphate + ADPribose (rxn20820, EC 3.1.3.84)
- ADPribose [outside] <=> ADPribose [inside] (rxn38757)
- H2O + 3''-O-acetyl-ADP-ribose => Acetate + H+ + ADPribose (rxn41104, EC 3.1.1.y)
- H2O => ADPribose (rxn41840, EC 3.2.1.143)
- H2O + ADP-D-ribosyl-nitrogen-reductases <=> ADPribose + Cytochrome-c-arginines (rxn43540, EC 3.2.2.24)
- H2O + O-Acetyl-ADP-ribose => Acetate + H+ + ADPribose (rxn45772)
- ATP + H+ + ribose-5-phosphate <=> PPi + ADPribose (rxn46431, EC 2.7.7.96)
- H2O + N(omega)-alpha-(ADP-D-ribosyl)-L-arginyl-[dinitrogen reductase] <=> ADPribose + L-arginyl-[dinitrogen reductase] (rxn48913)
- H2O + N(omega)-(ADP-D-ribosyl)-L-arginyl-[protein] <=> ADPribose + L-Arginyl-protein (rxn48937)
- H2O + ADP-D-ribose 1''-phosphate => Phosphate + ADPribose (rxn49664)
- H2O + [(1''->2')-ADP-alpha-D-ribose](n) <=> ADPribose + [(1''->2')-ADP-alpha-D-ribose](n-1) (rxn53283)
- H2O + 4-O-(ADP-D-ribosyl)-L-aspartyl-[protein] <=> H+ + ADPribose + L-aspartyl-[protein] (rxn53699)
- H2O + acetyl-ADP-ribose => Acetate + H+ + ADPribose (rxn54411)
- H2O + S-(ADP-D-ribosyl)-L-cysteinyl-[protein] <=> ADPribose + L-cysteinyl-[protein] (rxn54433)
- H2O + N(6)-(ADP-D-ribosyl)-L-lysyl-[protein] <=> ADPribose + L-lysyl-[protein] (rxn54434)
- H2O + 5-O-(ADP-D-ribosyl)-L-glutamyl-[protein] <=> H+ + ADPribose + L-glutamyl-[protein] (rxn54435)
- H2O + N(4)-(ADP-D-ribosyl)-L-asparaginyl-[protein] <=> ADPribose + L-asparaginyl-[protein] (rxn54436)
- H2O + O-(ADP-D-ribosyl)-L-seryl-[protein] <=> ADPribose + L-seryl-[protein] (rxn54437)
- H2O + O-(ADP-D-ribosyl)-L-tyrosyl-[protein] <=> ADPribose + L-tyrosyl-[protein] (rxn54438)
- H2O + alpha-NAD+ => H+ + Nicotinamide + ADPribose (rxn56600)
Consumed in:
- H2O + ADPribose => AMP + 2 H+ + ribose-5-phosphate (rxn00775, EC 3.6.1.-, 3.6.1.13)
- H2O + ADPribose => AMP + 2 H+ + Ribose 1-phosphate (rxn01375, EC 3.6.1.21)
- ADPribose => AMP + ribose-5-phosphate (rxn30976)
- ADPribose => H2O + cADPR (rxn40378)
- H+ + ADPribose => H2O + N1-(beta-D-ribosyl)adenosine 5'(P1),5''(P2)-cyclic diphosphate (rxn46194)